Relations of Homo sapiens LINC02269 in Comparative Toxicogenomics Database, through Pathway Commons

LINC02269 is affected by Lasiocarpine [PMID 32234424]; N-Nitrosopyrrolidine [PMID 32234424]; O-methyleugenol [PMID 32234424]; benzo[a]pyrene [PMID 32234424].